Transient Receptor Potential Vanilloid Subtype 1: Potential Role in Infection, Susceptibility, Symptoms and Treatment of COVID-19
Transient Receptor Potential Vanilloid Subtype 1: Potential Role in Infection, Susceptibility, Symptoms and Treatment of COVID-19. Filippo Liviero, et al. Front Med (Lausanne). 2021;8:753819. PMC8599155, F3

Interconnection between ACE2, TMPRSS2, and TRPV-1 in SARS-CoV-2 infection. SARS-CoV-2 uses the ACE2 receptor for entry into lung epithelial cells and the host cell serine protease TMPRSS2 for priming the S protein. ACE2 and TMPRSS2 may interact with TRPV-1 through the activation of COX-2 and kininogen pathways. - COX-2 pathway (green pathway). TRPV-1 sensitization is due to the interaction between TRPV-1 and EP receptors (i.e., EP1 and EP3) stimulated by the increase of PGE2 levels in the lungs of affected COVID-19 patients. SARS-CoV-2 interaction with neuroinflammatory cells increases levels of PGE2 a potent inflammatory mediator that is generated by COX-2 conversion of arachidonic acid.- kininogen pathway (red pathway). TRPV-1 sensitization is due to the interaction between TRPV-1 and BK receptors (i.e,. BKB1 and BKB2) stimulated by the increase of BK levels in the lungs. SARS-CoV-2 interaction with neuroinflammatory cells increases levels of BK, referred to as a “Bradykinin Storm.” BK is produced from an inactive pre-protein kininogen through activation by the serine protease kallikrein. The upregulation of ACE2 in patients with severe symptoms of COVID-19 increases Angiotensin 1–9 levels that in turn raise the levels of BK. High levels of PM in air pollution, such as DEP, directly interact with TRPV-1 (gray arrow) by modulating its activity and increasing its sensitization. This interaction could worsen the outcome of COVID-19 disease in affected patients. Adapted from ().

Automatic matches of the figure's words to Homo sapiens gene names (unchecked): ACE2, TRPV1, TMPRSS2
